Pathway: L-threonine biosynthesis
Organism: Streptococcus agalactiae serotype V (strain ATCC BAA-611 / 2603 V/R)

Class: Amino-acid biosynthesis

Sub-pathway: L-threonine from L-aspartate
Step 4 of 5: Homoserine kinase, gene thrB (SAG1119), UniProt Q8DZI2, EC 2.7.1.39
  L-homoserine + ATP = O-phospho-L-homoserine + ADP + H(+) [RHEA:13985]
  Location: Cytoplasm
  Function: Catalyzes the ATP-dependent phosphorylation of L-homoserine to L-homoserine phosphate.
  Evidence for the pathway: by sequence model
